Relations of Homo sapiens RAPGEF3 in Comparative Toxicogenomics Database, through Pathway Commons
This database curates links between chemicals and genes. Its gene-to-gene pairs are inferred by rule, often only because both genes are linked to the same chemical, so the cited papers may not show a direct effect.

RAPGEF3 changes the state of CASP3 [PMID 21745194]; CXCL8 [PMID 22363678].
RAPGEF3 is affected by 17alpha-ethynylestradiol [PMID 18936297, 20170705, 26865667]; 17beta-estradiol [PMID 31614463]; Aflatoxin B2 alpha [PMID 30157460]; CGP 52608 [PMID 28238834]; CH-223191 [PMID 28655636]; L-dopa [PMID 25044243]; N-nitrosodiethylamine [PMID 21527772]; aflatoxin B1 [PMID 21641981, 22100608, 30157460]; benzo[a]pyrene [PMID 22316170, 27901495, 32234424, 32417428]; bis(2-ethylhexyl) phthalate [PMID 31163220]; bisphenol A [PMID 20170705, 22574217, 25181051]; bisphenol F [PMID 31601247]; cisplatin [PMID 27392435]; cortisol [PMID 25763180]; fulvestrant [PMID 31601247]; genistein [PMID 26865667]; mifepristone [PMID 25763180]; nickel atom [PMID 24768652, 25583101]; sunitinib [PMID 31533062]; triclosan [PMID 30510588]; tunicamycin [PMID 29453283]; valproic acid [PMID 29154799].
RAPGEF3 is in a complex with RORA.